Organism: Homo sapiens

Complexes listed under this subunit:
1. [this subunit] x2 [PDB; PDB:6hpq, PDB:6hpu, PDB:5fhh]

Subunit: PIF1